Type: complex
Organism: Homo sapiens

Curated causal relations that act on it:
1. AQP5 (Aquaporin-5) up-regulates the activity of [this complex] by binding; regulator modified by phosphorylation:Ser156.
  Evidence (PMID 18583321): We performed immunoprecipitation and western blotting analysis in transfected cell lines using CDK4 and cyclin D1 antibodies. As expected, cells transfected with AQP5 WT showed an increase of the CDK4/cyclin D1 complex, whereas cells transfected with vector did not hAQP5 Increases Phosphorylation of Retinoblastoma Protein through Cyclin D1/CDK4 Complex
2. CDC25A (M-phase inducer phosphatase 1) up-regulates the activity of [this complex] by dephosphorylation.
  Evidence (PMID 23429262; Homo sapiens, HEK-293 cell): We show that the miRNA-induced silencing of CDC25A increases the tyrosine phosphorylation status of CDK4/6 cyclin-dependent kinases which, in turn, abolishes CDK4/6 capacity to associate with D-type cyclins. This prevents CDK4/6 kinases' activation, impairs downstream events such as cyclin E stimulation and sequesters cells in early G1.
3. CDKN2A (Cyclin-dependent kinase inhibitor 2A) down-regulates the activity of [this complex] by binding.
  Evidence (PMID 8891723; Homo sapiens): The first group, including p16ink4a, p15ink4b,p18ink4cand p19ink4d, is specific for the g1 cdks,cdk4and cdk6, inhibiting the kinase activity of cyclin d/cdk4-cdk6 complexes on prb.
  Evidence (PMID 11154267; Homo sapiens): Overexpression of p16INK4a in cells with functional pRb results in inhibition of both Cdk4- and Cdk6-associated kinase activity and pRb phosphorylation, with subsequent cell cycle arrest (46, 50). In addition, inhibition of D cyclin-Cdk4 complex formation by p16INK4a prevents sequestration of p21Cip1 and p27Kip1 by these complexes in early G1, leading to suppression of cyclin E-Cdk2 activity
4. GSK3B (Glycogen synthase kinase-3 beta) destabilizes [this complex] by phosphorylation; regulator modified by phosphorylation:Ser9.
  Evidence (PMID 23552696; Homo sapiens): Active AKT, a common mediator of cell survival signals induced by radiation through multiple intracellular signaling pathways,11, 12 suppresses apoptosis. AKT positively regulates cyclin D1 expression through inactivation of glycogen synthase kinase 3_ (GSK3_). The AKT-mediated phosphorylation of glycogen synthase kinase 3_ on serine9 decreases its kinase activity for Thr286 of cyclin D1, which inhibits the nuclear export and the cytoplasmic proteasomal degradation of cyclin D1
5. CCND1 (G1/S-specific cyclin-D1) is a component of [this complex].
  Evidence (PMID 7736585; Homo sapiens): D-type cyclins (cyclin d1, d2, or d3) and their associated cyclin-dependent kinases (cdk4, cdk6) connect signals from cytokines to the cell cycle machinery, and they propel cells through the g1 restriction point and into the s phase when activated by cyclin d1, cdk4 is able to phosphorylate prb,
6. CDK4 (Cyclin-dependent kinase 4) is a component of [this complex].
  Evidence (PMID 7736585; Homo sapiens): D-type cyclins (cyclin d1, d2, or d3) and their associated cyclin-dependent kinases (cdk4, cdk6) connect signals from cytokines to the cell cycle machinery, and they propel cells through the g1 restriction point and into the s phase when activated by cyclin d1, cdk4 is able to phosphorylate prb,

Regulated entity: CyclinD/CDK4
Identifier: SIGNOR-C18
Members: CDK4, CCND1